calcium/Exchange in an organism that the file does not name
Subsystem of OptFlux repository model iBif452, a genome-scale metabolic model of an organism that the file does not name. It holds 1 reaction.

Boundary reactions, extraorganism, both ways: Calcium_Ca.